Reaction: Quillaic acid 3-O-alpha-L-rhamnosyl-1,3-(beta-D-galactosyl-1,2)-beta-D-glucuronide-28-O-beta-D-fucoside + UDP-L-rhamnose <=> Quillaic acid 3-O-alpha-L-rhamnosyl-1,3-(beta-D-galactosyl-1,2)-beta-D-glucuronide-28-O-alpha-L-rhamnosyl-1,2-beta-D-fucoside + UDP
KEGG reaction R13158

Equation
Quillaic acid 3-O-alpha-L-rhamnosyl-1,3-(beta-D-galactosyl-1,2)-beta-D-glucuronide-28-O-beta-D-fucoside + UDP-L-rhamnose <=> Quillaic acid 3-O-alpha-L-rhamnosyl-1,3-(beta-D-galactosyl-1,2)-beta-D-glucuronide-28-O-alpha-L-rhamnosyl-1,2-beta-D-fucoside + UDP

Compounds
- UDP (C00015, C9H14N2O12P2)
- UDP-L-rhamnose (C02199, C15H24N2O16P2)
- Quillaic acid 3-O-alpha-L-rhamnosyl-1,3-(beta-D-galactosyl-1,2)-beta-D-glucuronide-28-O-beta-D-fucoside (C22657, C54H84O24)
- Quillaic acid 3-O-alpha-L-rhamnosyl-1,3-(beta-D-galactosyl-1,2)-beta-D-glucuronide-28-O-alpha-L-rhamnosyl-1,2-beta-D-fucoside (C22659, C60H94O28)

Substrate-product pairs
- Quillaic acid 3-O-alpha-L-rhamnosyl-1,3-(beta-D-galactosyl-1,2)-beta-D-glucuronide-28-O-beta-D-fucoside / Quillaic acid 3-O-alpha-L-rhamnosyl-1,3-(beta-D-galactosyl-1,2)-beta-D-glucuronide-28-O-alpha-L-rhamnosyl-1,2-beta-D-fucoside (RC00049)

Pathways
- Biosynthesis of various plant secondary metabolites (map00999)

Enzymes
- (EC 2.4.1.-)

Orthologs
- quillaic acid 3-O-Xyl/L-Rha-1,3-(Gal-1,2)-GlcA-28-O-Fuc alpha-1,2-rhamnosyltransferase (UGT91AR1, K26489)

Comment
- rhamnosyltransferase

References
- Reed J et al. Elucidation of the pathway for biosynthesis of saponin adjuvants from the soapbark tree. Science 379:1252-1264 (2023) PMID:36952412
